Organism: Lactobacillus sakei subsp. sakei 23K
Source: RegPrecise 3
Regulator type: RNA regulatory element
Size: 7 genes in 3 operons
Method: comparative genomics reconstruction; positions are relative to the first gene's start codon

Regulated operons:
Operon tenA-thiW
  Element: AATAACGCATCTGGG... at -203 (score 60.9)
  tenA (LSA1095): Thiaminase II (EC 3.5.99.2)
  thiW (LSA1094): Substrate-specific component ThiW of predicted thiazole ECF transporter
Operon thiM-thiD-thiE-cytX
  Element: CGCTTTGCACTAGGG... at -178 (score 69.4)
  thiM (LSA0059): Hydroxyethylthiazole kinase (EC 2.7.1.50)
  thiD (LSA0058): Phosphomethylpyrimidine kinase (EC 2.7.4.7)
  thiE (LSA0057): Thiamin-phosphate pyrophosphorylase (EC 2.5.1.3)
  cytX (LSA0055): Predicted hydroxymethylpyrimidine transporter CytX
Operon thiT
  Element: CCATCGCAAAGGGGA... at -146 (score 57)
  thiT (LSA0968): Core component YuaJ of predicted thiamin ECF transporter

Regulon: TPP regulon
Biological process: Thiamine biosynthesis
Effector: Thiamine pyrophosphate
Regulator family: RF00059
Regulog: TPP - Lactobacillaceae
